# (Gal)1 (GlcA6Me)1 (Xyl)1
KEGG glycan G08303

## Properties
* Mass: 502.4
* Composition: (Gal)1 (GlcA6Me)1 (Xyl)1

## Cross-references
* CCSD:
* GlyTouCan: G18933AK
* JCGGDB: JCGG-STR013890
